fatty acid α-oxidation III

Organism: Homo sapiens
Source: HumanCyc 17.1

Reaction steps:
1. an even numbered straight chain 2,3,4-saturated fatty acid + NAD(P)H + H+ + oxygen => NAD(P)+ + a (R)-2-hydroxy even numbered straight chain 2,3,4-saturated fatty acid + H2O (EC 1.-.-.-; RXN66-473)
   enzyme: fatty acid 2-hydroxylase, encoded by FA2H; evidence: experimental, PMID 22517924. Note: This enzyme catalyzes the 2-hydroxylation of straight chain (unbranched) long or very long chain fatty acids during de novo ceramide synthesis and is thus responsible for the biosynthesis of 2-hydroxy fatty acid-containing sphingolipids in mammalian cells. It is also thought to catalyze the first step in the peroxisomal α-oxidation of such 2-hydroxy fatty acids. Although the substrate specificity of this enzyme has not been extensively studied, it has been shown to 2-hydroxylate fatty acids that are found in mammalian sphingolipids [PMID 15644336, 15658937, 22517924] and reviewed in [PMID 20026285]. The human enzyme shows 36& identity and 46% similarity to the yeast ceramide 2-hydroxylase (Fah1p) and contains an N-terminal cytochrome b5 domain and four potential transmembrane domains. The HS02454 gene was shown to be highly expressed in brain and colon tissues. Recombinant enzyme expressed in COS7 cells showed fatty acid 2-hydroxylase activity in association with the microsomal fraction. The enzyme assay included purified recombinant human NADPH:cytochrome P-450 reductase and an NADPH regeneration system [PMID 15337768, 15863841]. In addition to long chain fatty acids, the very long chain fatty acid lignocerate (tetracosanoate) was also used as an assay substrate [PMID 15863841, 17355976]. It was later shown that this enzyme stereospecifically produces the (R)-enantiomer of the 2-hydroxylated product [PMID 22517924]. Mutations in gene HS02454 can result in leukodystrophy, spastic paraplegia and neurodegeneration [PMID 19068277, 20104589, 20853438].
2. a (R)-2-hydroxy even numbered straight chain 2,3,4-saturated fatty acid + coenzyme A + ATP => diphosphate + AMP + a (R)-2-hydroxy even numbered straight chain 2,3,4-saturated fatty acyl CoA (EC 6.2.1.-; RXN66-474)
   no enzyme is linked to this step in the database
3. a (R)-2-hydroxy even numbered straight chain 2,3,4-saturated fatty acyl CoA => formyl-CoA + an odd numbered straight chain 2,3,4-saturated fatty aldehyde (EC 4.1.-.-; RXN66-475)
   enzyme: straight chain (R)-2-hydroxy fatty acyl-CoA lyase, encoded by HACL1; evidence: experimental, PMID 22517924. Note: This thiamine diphosphate-dependent enzyme (formerly known as 2-hydroxyphytanoyl-CoA lyase) has a role in the peroxisomal metabolism of both 3-methyl-branched and 2-hydroxy straight-chain fatty acids. It catalyzes the cleavage of a 2-hydroxyacyl-CoA to an aldehyde that is shortened by one carbon unit (an n-1 aldehyde) and formyl-CoA (reviewed in [PMID 17956236, 21683154]. Recombinant human enzyme has been expressed as a N-His6-tagged fusion protein in both CHO cells and Saccharomyces cerevisiae. It was shown to be a homotetramer with a subunit apparent molecular mass of 64 kDa as determined by SDS-PAGE [PMID 21708296]. Recombinant FLAG-tagged human enzyme was also expressed in CHO cells and its stereospecific production of (R)-enantiomers was demonstrated [PMID 22517924]. The rat liver peroxisomal enzyme has also been purified, cloned, expressed, and characterized. It was found to be a homotetramer with broad substrate specificity, requiring Mg2+ and thiamine diphosphate (thiamine pyrophosphate) as cofactors [PMID 10468558, 10588950, 15644336]. See 2-hydroxyacyl-CoA lyase 1 for the rat enzyme.
4. H2O + NAD+ + an odd numbered straight chain 2,3,4-saturated fatty aldehyde => an odd numbered straight chain 2,3,4-saturated fatty acid + 2 H+ + NADH (EC 1.2.1.3; RXN66-476)
   enzyme: straight chain fatty aldehyde dehydrogenase, encoded by ALDH3A2; located in peroxisomal membrane; evidence: author statement, PMID 17510064, 9662422. Note: Mutations in gene HS01061 encoding fatty aldehyde dehydrogenase are responsible for Sjogren-Larsson syndrome, a rare autosomal recessive neurocutaneous disorder characterized by mental retardation, spasticity and ichthyosis [PMID 10577908, 8528251, 7485163, 7894487]. This fatty aldehyde dehydrogenase was suggested to be involved in the α-oxidation of 3-methyl-branched fatty acids [PMID 9662422]. Later work identified this enzyme as being involved the breakdown of phytol. Fibroblasts derived from Sjogren Larsson syndrome patients were found to be defcient in the conversion of phytol to phytenate, suggesting the involvement of this enzyme in the conversion of phytol to phytenate via phytenal [PMID 15110319]. The gene encoding this enzyme is expressed in a variety of tissues, although the expression level in liver and skeletal muscle was higher than in other tissues [PMID 9070922]. Human cell lines expressing splice variants of the mouse enzyme were studied imunochemically. Variant FALDH-V was detected only in peroxisomal membranes. The remaining variants, including the predominant form FALDH-N, were detected in the endoplasmic reticulum. Metabolomics analysis showed that the FALDH-V variant is the key enzyme in the degradation of phytol and phytanate. However both variants were suggested to protect peroxisomes against oxidative stress [PMID 17510064]. See pathways phytol degradation, fatty acid α-oxidation II and fatty acid α-oxidation III.
5. an odd numbered straight chain 2,3,4-saturated fatty acid + coenzyme A + ATP => diphosphate + an odd numbered straight chain 2,3,4-saturated fatty acyl CoA + AMP (EC 6.2.1.3; RXN66-477)
   no enzyme is linked to this step in the database
6. H2O + formyl-CoA => H+ + coenzyme A + formate (EC 3.1.2.10; FORMYL-COA-HYDROLASE-RXN)
   no enzyme is linked to this step in the database
   follows step 3

Genes (7): FA2H, HACL1, ALDH3A2, ACSBG1, ACSBG2, HACL2, SLC27A2

Identifier: PWY66-388
Pathway class: Ceramide and Sphingolipid Recycling and Degradation
Evidence: experimental
References: PMID 15644336

Summary:
General Background The major pathway for fatty acid degradation in organisms ranging from bacteria to humans is fatty acid β-oxidation. However, pathways for fatty acid α-oxidation and ω-oxidation have also been characterized in plants and animals (see MetaCyc pathways under Fatty Acids Degradation). A mammalian peroxisomal fatty acid α-oxidation pathway for 2-hydroxylated, even numbred, straight chain (unbranched) fatty acids is shown here [PMID 15644336]. A variant of this pathway for β-methyl branched (3-methyl branched) fatty acids is shown in pathway fatty acid α-oxidation II (reviewed in [PMID 21683154] and in [PMID 17956236]). 2-Hydroxylated, even numbered. straight chain fatty acids are found in a subset of mammalian sphingolipids where they are present as the N-acyl chain of ceramide (reviewed in [PMID 20026285]). A fatty acid 2-hydroxylase encoded by gene FA2H was recently identified as a catalyzing this C-2 hydroxylation. This hydroxylase has also been suggested to catalyze the initial step of straight chain fatty acid α-oxidation. Although the substrate specificity of this fatty acid 2-hydroxylase has not been extensively studied, it has been shown to hydroxylate the straight chain (unbranched) long (or very long) chain fatty acids that are found in mammalian sphingolipids ([PMID 15337768, 15863841, 15644336, 21708296, 22517924, 20519515] and reviewed in [PMID 17956236, 20026285]). An ortholog of the lyase encoded by gene HS05516 was identified in Caenorhabditis elegans suggesting that this peroxisomal α-oxidation pathway may also be present in invertebrates [PMID 10468558]. About This Pathway In the first step of this fatty acid α-oxidation pathway, a straight chain fatty acid is 2-hydroxylated by the product of gene HS02454 which stereospecifically produces the (R)-2-hydroxy enantiomer [PMID 22517924]. The subsequent ligase and lyase enzymes can accept both R and S enantiomers of their substrates [PMID 10191284]. It is not yet clear whether unsaturated fatty acids are good substrates for the fatty acid 2-hydroxylase (in [PMID 20519515]). The 2-hydroxylated fatty acid is then activated to its coenzyme A (CoA) derivative. The exact acyl CoA synthetase(s) involved remain unclear. Following import into the peroxisome, the peroxisomal lyase encoded by gene HS05516 cleaves the 2-hydroxy-fatty-acyl-CoA to produce a fatty aldehyde that has been shortened by one carbon unit (an n-1 aldehyde) and formyl-CoA [PMID 9276483]. Further metabolism of the aldehyde proceeds as in pathway fatty acid α-oxidation II [PMID 15644336]. A peroxisomal aldehyde dehydrogenase reaction oxidizes the aldehyde to its corresponding fatty acid. No gene(s) has yet been identified that encodes this aldehyde dehydrogenase, although HS01061 (FALDH) has been suggested [PMID 9662422, 17510064]. Following production of the shortened fatty acid by α-oxidation, it is again activated to its CoA ester. It remains to be established which isoform(s) of ASCL or ACSVL catalyzes this reaction (reviewed in [PMID 21683154]). The shortened fatty acyl-CoA derivative produced in peroxisomes, or a fatty acyl-CoA that was taken up into peroxisomes from the cytosol, can also undergo limited peroxisomal β-oxidation [PMID 9469587, 15644336] (see pathway fatty acid β-oxidation VI (peroxisome)). Three types of fatty acids are known to undergo limited peroxisomal β-oxidation: a very-long-chain fatty acid; a 2-methyl branched 2,3,4-saturated fatty acid (eg. pristanate); and the bile acid synthesis intermediates (25R)-3α,7α-dihydroxy-5-β-cholestanate and (25R)-3α,7α,12α-trihydroxy-5β-cholestan-26-oate (reviewed in [PMID 20558530]). The products can be shuttled into mitochondria and undergo further rounds of β-oxidation by either carnitine-dependent or carnitine-independent routes. These routes are tissue-dependent (reviewed in [PMID 21683154]) (see pathway fatty acid β-oxidation I). The various mechanisms of peroxisomal import and export of metabolites involved in this pathway are also under investigation and include the porin encoded by PXMP2, as well as carrier proteins such as that encoded by SLC25A17 (reviewed in [PMID 21683154]).
